RHEA:70055: cremeomycin + AH2 = 2-hydroxy-4-methoxybenzoate + N2 + A

Left side:
- cremeomycin [cremeomycin(1−)]: CHEBI:180678; formula C8H5N2O4, charge -1; SMILES COC1=CC=C(C(=O)[O-])C(=O)C1=[N+]=[N-]
- AH2 [hydrogen donor]: CHEBI:17499; formula H2R, charge 0; SMILES [H]*[H]
Right side:
- 2-hydroxy-4-methoxybenzoate: CHEBI:188933; formula C8H7O4, charge -1; SMILES COc1ccc(C(=O)[O-])c(O)c1
- N2 [dinitrogen]: CHEBI:17997; formula N2, charge 0; SMILES N#N
- A [hydrogen acceptor]: CHEBI:13193; formula R, charge 0; SMILES *
Reaction SMILES (left to right): COC1=CC=C(C(=O)[O-])C(=O)C1=[N+]=[N-].[H]*[H]>>COC1=CC(O)=C(C(=O)[O-])C=C1.N#N.*
Status: approved, chemically balanced.
Comment: This reaction can occur spontaneously.

Literature: PMID:29771512
